Pathway figure: Molecular mechanisms underlying progesterone-enhanced breast cancer cell migration
Paper: Molecular mechanisms underlying progesterone-enhanced breast cancer cell migration. Hui-Chen Wang, et al. Sci Rep. 2016;6:31509. PMC4980668, F8
Automatic matches of the figure's words to Homo sapiens gene names (unchecked): RPS6KA1, AKT3, MAPK3, AKT2, RELA, NFKB1, RHOA, AKT1, REL, NFKB2, RELB

Caption: P4 activated the cSrc/AKT signaling pathway, which in turn induced activation of RSK1, subsequently causing p27 phosphorylation at T198 and increasing formation of the p27-RhoA complex, and eventually enhanced migration of breast cancer cells. P4 also activated the cSrc/ERK1/2 signaling pathway to induce IκBα activation and NFκB nuclear translocation, which in turn up-regulated the expression of RSK1 and p27. The increased expression of RSK1 and p27 are not required, but might have some degree of contributions, for the P4-induced migration enhancement in breast cancer cells.
